Equation: (R)-beta-alanopine + NAD(+) + H2O = beta-alanine + pyruvate + NADH + H(+)
Participants:
- (R)-beta-alanopine [(R)-β-alanopine(1−)]: CHEBI:58825; formula C6H10NO4, charge -1; SMILES C[C@@H]([NH2+]CCC(=O)[O-])C(=O)[O-]
- NAD(+) [NAD(1−)]: CHEBI:57540; formula C21H26N7O14P2, charge -1; SMILES NC(=O)c1ccc[n+]([C@@H]2O[C@H](COP(=O)([O-])OP(=O)([O-])OC[C@H]3O[C@@H](n4cnc5c(N)ncnc54)[C@H](O)[C@@H]3O)[C@@H](O)[C@H]2O)c1
- H2O [water]: CHEBI:15377; formula H2O, charge 0; SMILES O
- beta-alanine [β-alanine zwitterion]: CHEBI:57966; formula C3H7NO2, charge 0; SMILES [NH3+]CCC(=O)[O-]
- pyruvate: CHEBI:15361; formula C3H3O3, charge -1; SMILES CC(=O)C(=O)[O-]
- NADH [NADH(2−)]: CHEBI:57945; formula C21H27N7O14P2, charge -2; SMILES NC(=O)C1=CN([C@@H]2O[C@H](COP(=O)([O-])OP(=O)([O-])OC[C@H]3O[C@@H](n4cnc5c(N)ncnc54)[C@H](O)[C@@H]3O)[C@@H](O)[C@H]2O)C=CC1
- H(+) [hydron]: CHEBI:15378; formula H, charge 1; SMILES [H+]
Reaction SMILES (left to right): C[C@@H]([NH2+]CCC(=O)[O-])C(=O)[O-].NC(=O)C1=CC=C[N+]([C@@H]2O[C@H](COP(=O)([O-])OP(=O)([O-])OC[C@H]3O[C@@H](N4C=NC5=C4N=CN=C5N)[C@H](O)[C@@H]3O)[C@@H](O)[C@H]2O)=C1.[H]O[H]>>[NH3+]CCC(=O)[O-].CC(=O)C(=O)[O-].NC(=O)C1=CN([C@@H]2O[C@H](COP(=O)([O-])OP(=O)([O-])OC[C@H]3O[C@@H](N4C=NC5=C4N=CN=C5N)[C@H](O)[C@@H]3O)[C@@H](O)[C@H]2O)C=CC1.[H+]
Status: approved, chemically balanced.

Enzyme classification: EC 1.5.1.26, beta-alanopine dehydrogenase
Gene Ontology function: GO:0047697 beta-alanopine dehydrogenase activity
Cross-references: MetaCyc BETA-ALANOPINE-DEHYDROGENASE-RXN; KEGG R00906
Comment: Published in: Sato, M., Takahara, M., Kanno, N., Sato, Y. and Ellington, W.R. Isolation of a new opine, beta-alanopine, from the extracts of the muscle of the marine bivalve mollusc Scapharca broughtonii. Comp. Biochem. Physiol. 88B (1987) 803–806.
Rhea entry RHEA:21684.
